Curated chemical-gene interactions, Comparative Toxicogenomics Database
Organism: Rattus norvegicus

The compound results in increased expression of mRNA:
- Nos1 (PMID 7533141)
- Tnf (PMID 23415681)

The compound affects the expression of protein:
- Fos (PMID 8750937)

The compound results in increased activity of protein:
- Ren (PMID 2203898)

The compound results in decreased expression of mRNA:
- Serpine1 (PMID 23415681)

Interactions in context:
- the compound inhibits the reaction [Nitric Oxide deficiency results in increased expression of ACE mRNA] (PMID 16326922)
- the compound inhibits the reaction [Nitric Oxide deficiency results in increased expression of ACTA1 mRNA] (PMID 16326922)
- the compound affects the reaction [AGT protein results in increased abundance of Fatty Acids, Nonesterified] (PMID 19109942)
- the compound affects the reaction [AGT protein results in increased abundance of Triglycerides] (PMID 19109942)
- the compound inhibits the reaction [AGT protein affects the abundance of Cholesterol] (PMID 19109942)
- the compound inhibits the reaction [AGT protein modified form results in increased phosphorylation of MAPK1 protein] (PMID 16344371)
- the compound inhibits the reaction [AGT protein modified form results in increased phosphorylation of MAPK3 protein] (PMID 16344371)
- the compound inhibits the reaction [AGT protein results in decreased expression of CPT1A mRNA] (PMID 19109942)
- [Troglitazone co-treated with [Hydrochlorothiazide co-treated with the compound co-treated with Reserpine]] results in decreased expression of CDKN1B protein (PMID 11318962)
- [Hydrochlorothiazide co-treated with the compound co-treated with Reserpine] inhibits the reaction [Desoxycorticosterone Acetate affects the localization of CDKN2A protein] (PMID 18504326)
- [Hydrochlorothiazide co-treated with the compound co-treated with Reserpine] inhibits the reaction [Desoxycorticosterone Acetate results in increased expression of CDKN2A mRNA] (PMID 18504326)
- the compound inhibits the reaction [Tetrachlorodibenzodioxin results in increased activity of CYP1A1 protein] (PMID 18493746)
- the compound inhibits the reaction [Tetrachlorodibenzodioxin results in increased activity of CYP1A2 protein] (PMID 18493746)
- the compound inhibits the reaction [Nitric Oxide deficiency results in increased expression of EDN1 mRNA] (PMID 16326922)
- [Isoproterenol co-treated with the compound] results in increased expression of ELN protein (PMID 3446201)
- the compound inhibits the reaction [Acrolein promotes the reaction [Zidovudine results in increased expression of FASLG mRNA]] (PMID 27238871)
- the compound inhibits the reaction [Acrolein results in increased expression of FASLG mRNA] (PMID 27238871)
- the compound inhibits the reaction [Zidovudine promotes the reaction [Acrolein results in increased expression of FASLG mRNA]] (PMID 27238871)
- the compound inhibits the reaction [Zidovudine results in increased expression of FASLG mRNA] (PMID 27238871)
- [the compound co-treated with Hydrochlorothiazide] inhibits the reaction [Cyclosporine results in increased expression of FLT1 mRNA] (PMID 12110003)
- the compound inhibits the reaction [Nitric Oxide deficiency results in increased expression of MYH7 mRNA] (PMID 16326922)
- the compound inhibits the reaction [Nitric Oxide deficiency results in increased expression of NPPB mRNA] (PMID 16326922)
- [Troglitazone co-treated with [Hydrochlorothiazide co-treated with the compound co-treated with Reserpine]] results in decreased expression of PCNA protein (PMID 11318962)
- the compound inhibits the reaction [Nitric Oxide deficiency results in increased expression of RAMP2 protein] (PMID 16326922)
- the compound inhibits the reaction [Nitric Oxide deficiency results in increased expression of RAMP3 protein] (PMID 16326922)
- [Troglitazone co-treated with [Hydrochlorothiazide co-treated with the compound co-treated with Reserpine]] results in decreased expression of SERPINE1 mRNA (PMID 11318962)
- [Troglitazone co-treated with [Hydrochlorothiazide co-treated with the compound co-treated with Reserpine]] results in decreased expression of SERPINE1 protein (PMID 11318962)
- the compound inhibits the reaction [Nitric Oxide deficiency results in decreased expression of THBD protein] (PMID 16778335)
- Vehicle Emissions inhibits the reaction [the compound results in increased expression of TNF mRNA] (PMID 23415681)

Effects on cell and tissue processes:
- the compound inhibits the reaction [Acrolein results in increased cell death], in Liver, Cell Line, Tumor (PMID 28119953)
- the compound inhibits the reaction [Acrolein results in increased cellular response to DNA damage stimulus], in Hepatocytes, Cells, Cultured (PMID 27238871)
- the compound inhibits the reaction [Zidovudine promotes the reaction [Acrolein results in increased cellular response to DNA damage stimulus]], in Hepatocytes, Cells, Cultured (PMID 27238871)
- the compound inhibits the reaction [Zidovudine results in increased cellular response to DNA damage stimulus], in Hepatocytes, Cells, Cultured (PMID 27238871)
- [Niacinamide co-treated with S-Adenosylmethionine co-treated with the compound] inhibits the reaction [[Sucrose co-treated with Orotic Acid] results in increased lipid droplet formation], in Liver (PMID 33408299)
- [Niacinamide co-treated with S-Adenosylmethionine co-treated with the compound] inhibits the reaction [[Sucrose co-treated with Orotic Acid] results in increased nicotinamide metabolic process], in Liver (PMID 33408299)
- [Niacinamide co-treated with S-Adenosylmethionine co-treated with the compound] inhibits the reaction [[[Sucrose co-treated with Orotic Acid] results in increased nicotinamide metabolic process] which results in decreased abundance of Niacinamide], in Liver (PMID 33408299)
- [Niacinamide co-treated with S-Adenosylmethionine co-treated with the compound] results in increased nicotinamide metabolic process, in Liver (PMID 33408299)
- [[Niacinamide co-treated with S-Adenosylmethionine co-treated with the compound] results in increased nicotinamide metabolic process] which results in increased abundance of N(1)-methylnicotinamide, in Liver (PMID 33408299)
- the compound metabolite results in increased protein modification process, in Aorta (PMID 6135573)
- the compound metabolite results in increased protein modification process, in Lung (PMID 6135573)
- the compound metabolite results in increased protein modification process, in Spleen (PMID 6135573)
- the compound results in increased protein modification process, in Aorta (PMID 6135573)
- the compound results in increased protein modification process, in Lung (PMID 6135573)
- the compound results in increased protein modification process, in Spleen (PMID 6135573)
- Methylcholanthrene promotes the reaction [the compound metabolite results in increased protein modification process], in Aorta (PMID 6135573)
- Methylcholanthrene promotes the reaction [the compound results in increased protein modification process], in Aorta (PMID 6135573)
- Piperonyl Butoxide inhibits the reaction [the compound metabolite results in increased protein modification process], in Aorta (PMID 6135573)
- Piperonyl Butoxide inhibits the reaction [the compound results in increased protein modification process], in Aorta (PMID 6135573)
- [Guanethidine co-treated with the compound] inhibits the reaction [Dinoprostone results in decreased regulation of blood pressure], in Cardiovascular System (PMID 4451765)
- [Guanethidine co-treated with the compound] results in decreased regulation of blood pressure, in Cardiovascular System (PMID 4451765)
- the compound affects regulation of blood pressure (PMID 32791093)
- [the compound co-treated with Hydrochlorothiazide] results in decreased regulation of blood pressure, in Blood Vessels (PMID 19763130)
- [the compound co-treated with Trichlormethiazide] results in decreased regulation of blood pressure, in Cardiovascular System (PMID 1860704)
- the compound inhibits the reaction [AGT protein modified form results in increased regulation of blood pressure], in Cardiovascular System (PMID 16344371)
- the compound results in decreased regulation of blood pressure, in Cardiovascular System (PMID 10334802, 10945845, 16636193)
- the compound results in decreased regulation of blood pressure, in Heart (PMID 7017211)
- the compound results in decreased regulation of blood pressure, in Kidney, Blood Vessels (PMID 2054731)
- the compound results in decreased regulation of blood pressure, in Blood Vessels (PMID 17170375, 9039125)
- the compound results in decreased regulation of blood pressure, in Arteries (PMID 11518847)
- Indomethacin inhibits the reaction [the compound results in decreased regulation of blood pressure], in Cardiovascular System (PMID 712191)
- [Reserpine co-treated with the compound co-treated with Hydrochlorothiazide] results in decreased regulation of blood pressure, in Cardiovascular System (PMID 3011863)
- [Reserpine co-treated with Hydrochlorothiazide co-treated with the compound] results in decreased regulation of blood pressure, in Cardiovascular System (PMID 2996345)
- Atropine inhibits the reaction [the compound results in decreased regulation of heart rate], in Heart (PMID 3675083)
- [the compound co-treated with Hydrochlorothiazide] results in increased regulation of heart rate, in Heart (PMID 19763130)
- the compound results in decreased regulation of heart rate, in Cardiovascular System (PMID 6460557)
- the compound results in decreased regulation of heart rate, in Heart (PMID 3675083)
- the compound results in increased regulation of heart rate, in Heart (PMID 11518847, 3675083, 7017211)
- the compound results in increased regulation of heart rate, in Cardiovascular System (PMID 2203898)
- the compound results in decreased regulation of organ growth, in Heart (PMID 231700)
- the compound results in decreased renal sodium excretion, in Urine (PMID 2901472)
- the compound results in increased renal sodium excretion, in Kidney, Blood Vessels (PMID 2054731)
- [Niacinamide co-treated with S-Adenosylmethionine co-treated with the compound] inhibits the reaction [[Sucrose co-treated with Orotic Acid] results in decreased triglyceride homeostasis], in Liver (PMID 33408299)
- [Niacinamide co-treated with S-Adenosylmethionine co-treated with the compound] inhibits the reaction [[[Sucrose co-treated with Orotic Acid] results in decreased triglyceride homeostasis] which results in increased abundance of Triglycerides], in Liver (PMID 33408299)
- the compound inhibits the reaction [AGTR2 protein results in increased vasoconstriction], in Mesenteric Arteries (PMID 15710752)
- the compound inhibits the reaction [Norepinephrine results in increased vasoconstriction], in Mesenteric Arteries (PMID 2422484)
- the compound inhibits the reaction [Potassium results in increased vasoconstriction], in Mesenteric Arteries (PMID 2422484)
- the compound results in increased vasodilation, in Cardiovascular System (PMID 7203824)
- the compound results in increased vasodilation, in Lung, Blood Vessels (PMID 7729008)
- [Methylcholanthrene results in increased xenobiotic metabolic process] which results in decreased abundance of the compound analog, in Urine (PMID 6135573)
- [Methylcholanthrene results in increased xenobiotic metabolic process] which results in decreased abundance of the compound metabolite, in Urine (PMID 6135573)
- [Piperonyl Butoxide results in decreased xenobiotic metabolic process] which results in decreased abundance of the compound metabolite, in Urine (PMID 6135573)

Compound: Hydralazine (MeSH D006830)
